RIB7 (SGD:S000000357)
GO-CAM causal activity model. Organism: Saccharomyces cerevisiae S288C.

Annotated activities:
- RIB7 has 5-amino-6-(5-phosphoribosylamino)uracil reductase activity [direct assay: PMID 23620735]
- RIB7 acts in riboflavin biosynthetic process [mutant phenotype: PMID 5366000]
Other statements:
- 5-amino-6-(5-phosphoribosylamino)uracil reductase activity